Organism: Roseiflexus sp. (strain RS-1)

Sub-pathway: chorismate from D-erythrose 4-phosphate and phosphoenolpyruvate
Step 3 of 7: 3-dehydroquinate dehydratase, gene aroQ (RoseRS_3243), UniProt A5UYA1, EC 4.2.1.10
  3-dehydroquinate = 3-dehydroshikimate + H2O [RHEA:21096]
  Function: Catalyzes a trans-dehydration via an enolate intermediate.
  Evidence for the pathway: by sequence model
Step 6 of 7: 3-phosphoshikimate 1-carboxyvinyltransferase, gene aroA (RoseRS_3657), UniProt A5UZF9, EC 2.5.1.19
  3-phosphoshikimate + phosphoenolpyruvate => 5-O-(1-carboxyvinyl)-3-phosphoshikimate + phosphate [RHEA:21256]
  Location: Cytoplasm
  Function: Catalyzes the transfer of the enolpyruvyl moiety of phosphoenolpyruvate (PEP) to the 5-hydroxyl of shikimate-3-phosphate (S3P) to produce enolpyruvyl shikimate-3-phosphate and inorganic phosphate.
  Evidence for the pathway: by sequence model
Step 7 of 7: Chorismate synthase, gene aroC (RoseRS_1952), UniProt A5UUN7, EC 4.2.3.5
  5-O-(1-carboxyvinyl)-3-phosphoshikimate = chorismate + phosphate [RHEA:21020]
  Cofactors: FMNH2
  Evidence for the pathway: by sequence model

Pathway: chorismate biosynthesis (metabolic intermediate biosynthesis) in Roseiflexus sp. (strain RS-1).
